Relations of Homo sapiens LDHAL6A in KEGG, through Pathway Commons
These relations were computed from reaction records, so a cited paper may support only one of the underlying steps.

LDHAL6A catalyses a step that follows the step catalysed by DDO; KYAT3; NIT2; NPL [PMID 1996957, 2440048, 3435492, 11276087, 11377399, 16147865 and 4 more].